Doc2a (MGI:MGI:109446)
GO-CAM causal activity model. Organism: Mus musculus.

Annotated activities:
- Doc2a acts causally upstream of or within spontaneous neurotransmitter secretion [genetic interaction: PMID 21521611]
- Doc2a acts causally upstream of or within spontaneous neurotransmitter secretion (occurs in excitatory synapse) [direct assay: PMID 21521611]